A Developing Therapeutic Decision Tree for Ductal Breast Cancer with Emphasis on the TNBC Subtype
Therapeutic Clues from an Integrated Omic Assessment of East Asian Triple Negative Breast Cancers. Laura M. Heiser, et al. Cancer Cell. 2019 Mar 18;35(3):341-343. PMC6499473, F1

Subtypes defined in early transcriptional profiling efforts () are illustrated in the upper tier. TNBC subtypes () are illustrated in the salmon-colored boxes. Subtypes now defined as tumor intrinsic are in the blue area, and subtypes defined as due to invading immune or other stromal cells are in the green extrinsic area. The therapeutic actions proposed in the boxes are suggested by Jiang et al. and/or by the published literature. The question mark after the JAK/STAT suggestion reflects uncertainty about the utility of drugging a pathway that may be generated by invading stromal cells.

Automatic matches of the figure's words to Homo sapiens gene names (unchecked): CDKN2A, PI3, CDK4, CDK6
